Reaction class: C1b-C2b:*-*:C4a+C6a-C2b+C6a; C4a-C2b:O4a+*-*+X:C1b-C2b
KEGG reaction class RC01342 (atom-type changes at the reaction centre, the different atoms and the matched atoms)

[Substrate-product pairs]
3-Oxopropanoate / trans-3-Chloroacrylic acid
3-Oxopropanoate / cis-3-Chloroacrylic acid

[Reactions]
trans-3-Chloroacrylic acid + H2O <=> Hydrochloric acid + 3-Oxopropanoate (R05371)
cis-3-Chloroacrylic acid + H2O <=> Hydrochloric acid + 3-Oxopropanoate (R05372)

[Pathways]
Chloroalkane and chloroalkene degradation (rn00625)
Metabolic pathways (rn01100)
Microbial metabolism in diverse environments (rn01120)

[Orthologs]
alpha-subunit of trans-3-chloroacrylic acid dehalogenase [EC:3.8.1.-] (K14419)
beta-subunit of trans-3-chloroacrylic acid dehalogenase [EC:3.8.1.-] (K14420)
cis-3-chloroacrylic acid dehalogenase [EC:3.8.1.-] (K14421)
